TCEANC: innate immunity interactions
Curated in InnateDB. Organism: Homo sapiens.

- APP physically associates with TCEANC (physical association). protein array, PMID 21832049